Pathway figure: Tryptophan pathway
Paper: Metabolic phenotyping reveals a reduction in the bioavailability of serotonin and kynurenine pathway metabolites in both the urine and serum of individuals living with Alzheimer’s disease. Luke Whiley, et al. Alzheimers Res Ther. 2021;13:20. PMC7797094, F9

Caption: Tryptophan pathway. Pathway map presenting the key metabolites that reported significant inter-group differences following Kruskal-Wallis tests. Post hoc Dunn tests revealed that those highlighted with red shading were significantly lower in the AD group in serum, whilst those highlighted with blue shading were significantly lower in AD in urine. The downstream metabolites are inherently more polar and are therefore fit with biological and metabolic logic that polar, downstream metabolites would be renally excreted and therefore altered in urine
